Reaction: reduced [NADPH--hemoprotein reductase] + O2 + 11-hydroxyferruginol = oxidized [NADPH--hemoprotein reductase] + 11,20-dihydroxyferruginol + H2O
Not balanced or not checked.
Compounds:
- reduced [NADPH--hemoprotein reductase] (MNXM1090405; rheaG:11964)
- O2 (MNXM735438; chebi:15379), O2, charge 0, SMILES O=O
- 11-hydroxyferruginol (MNXM745645; chebi:138942), C20H30O2, charge 0, SMILES CC(C)C1=C(O)C(O)=C2C(=C1)CC[C@H]1C(C)(C)CCC[C@]21C
- oxidized [NADPH--hemoprotein reductase] (MNXM1090406; rheaG:11965)
- 11,20-dihydroxyferruginol (MNXM745660; chebi:138965), C20H30O3, charge 0, SMILES CC(C)C1=CC2=C(C(O)=C1O)[C@@]1(CO)CCCC(C)(C)[C@@H]1CC2
- H2O (WATER; mnx:WATER), H2O, charge 0, SMILES [H]O[H]

The same reaction in each source database:
- Rhea: 11-hydroxyferruginol + reduced [NADPH--hemoprotein reductase] + O2 = 11,20-dihydroxyferruginol + oxidized [NADPH--hemoprotein reductase] + H2O + H(+)

Names: 11-hydroxysugiol 20-monooxygenase
EC numbers: 1.14.14.67 (11-hydroxysugiol 20-monooxygenase)
Source identifiers: Rhea 55468
MetaNetX MNXR170508
